MNXR161289: Phospholipid: diacylglycerol acyltransferase (16:1(9Z)/20:5(5Z,8Z,11Z,14Z,17Z)/18:3(6Z,9Z,12Z))

Reaction: 1,2-Diacyl-sn-glycerol(16:1(9Z)/20:5(5Z,8Z,11Z,14Z,17Z)) (MNXM1091529) + Phosphatidylethanolamine(20:5(5Z,8Z,11Z,14Z,17Z)/18:3(6Z,9Z,12Z)) (MNXM1093906) = 1-20:5(5Z,8Z,11Z,14Z,17Z)-2-lysophosphatidylethanolamine (MNXM1091657) + Triacylglycerol (16:1(9Z)/20:5(5Z,8Z,11Z,14Z,17Z)/18:3(6Z,9Z,12Z)) (MNXM1094208)
Not balanced or not checked.
Compounds:
- 1,2-Diacyl-sn-glycerol(16:1(9Z)/20:5(5Z,8Z,11Z,14Z,17Z)) (MNXM1091529; biggM:12dgr1619Z205n3)
- Phosphatidylethanolamine(20:5(5Z,8Z,11Z,14Z,17Z)/18:3(6Z,9Z,12Z)) (MNXM1093906; biggM:pe205n3183n6)
- 1-20:5(5Z,8Z,11Z,14Z,17Z)-2-lysophosphatidylethanolamine (MNXM1091657; biggM:1agpe205)
- Triacylglycerol (16:1(9Z)/20:5(5Z,8Z,11Z,14Z,17Z)/18:3(6Z,9Z,12Z)) (MNXM1094208; biggM:tag1619Z205n3183n6)

The same reaction in each source database:
- BiGG PLDAGAT_HDE_EPA_GLNA_PE_15_c (Phospholipid: diacylglycerol acyltransferase (16:1(9Z)/20:5(5Z,8Z,11Z,14Z,17Z)/18:3(6Z,9Z,12Z))): 1-20:5(5Z,8Z,11Z,14Z,17Z)-2-lysophosphatidylethanolamine + Triacylglycerol (16:1(9Z)/20:5(5Z,8Z,11Z,14Z,17Z)/18:3(6Z,9Z,12Z)) = 1,2-Diacyl-sn-glycerol(16:1(9Z)/20:5(5Z,8Z,11Z,14Z,17Z)) + Phosphatidylethanolamine(20:5(5Z,8Z,11Z,14Z,17Z)/18:3(6Z,9Z,12Z))
